# Kaempferol 3-O-beta-D-xyloside
KEGG compound C20727

[Properties]
  Formula: C20H18O10
  Exact mass: 418.0900
  Mol weight: 418.35

[Reactions]
  UDP-D-xylose + Kaempferol <=> UDP + Kaempferol 3-O-beta-D-xyloside (R10609, EC 2.4.2.56)

[Classification]
  Lipids > PK  Polyketides > PK12 Flavonoids > PK1211 Flavones and Flavonols
  Dietary phytochemicals [br08012.html] > Flavonoids

[Cross-references]
  PubChem: 254741196
  LIPIDMAPS: LMPK12111841
